T helper cell differentiation signaling pathway
Transcriptomic depression of immunological synapse as a signature of ventilator-associated pneumonia. Raquel Almansa, et al. Ann Transl Med. 2018 Nov;6(21):415. PMC6275407, F2

T helper cell differentiation signaling pathway. “Ingenuity pathway analysis” identified this route as one of the most altered pathways of the analysis. Green: genes down-regulated in the VAP patients compared with MVC group. VAP, ventilator-associated pneumonia; MVC, mechanical ventilation control.

Automatic matches of the figure's words to Homo sapiens gene names (unchecked): IL23R, CD28, CD86, CD80, FOXP3, STAT4, CXCR5, ICOS, IL6R, IL21R, CD40, TGFA, STAT3
